myelin proteolipid protein (139-151)
Mus musculus, Comparative Toxicogenomics Database, MeSH C435023

Effects on cell and tissue processes:
- myelin proteolipid protein (139-151) results in increased superoxide anion generation, in Optic Nerve (PMID 23293585)
